Reaction: L-aspartate (MNXM1364497) + H(+) (MNXM1) + Angiotensin III (MNXM42096) = angiotensin II (MNXM3036) + H2O (WATER)
Mass and charge balanced.
Compounds:
- L-aspartate (MNXM1364497; chebi:29991), C4H6NO4, charge -1, SMILES [NH3+][C@@H](CC(=O)[O-])C(=O)[O-]
- H(+) (MNXM1; mnx:PROTON), H, charge 1, SMILES [H+]
- Angiotensin III (MNXM42096; chebi:89666), C46H66N12O9, charge 0, SMILES CC[C@H](C)[C@H](NC(=O)[C@H](CC1=CC=C(O)C=C1)NC(=O)[C@@H](NC(=O)[C@@H](N)CCCN=C(N)N)C(C)C)C(=O)N[C@@H](CC1=CN=CN1)C(=O)N1CCC[C@H]1C(=O)N[C@@H](CC1=CC=CC=C1)C(=O)O
- angiotensin II (MNXM3036; chebi:58506), C50H71N13O12, charge 0, SMILES CC[C@H](C)[C@H](NC(=O)[C@H](CC1=CC=C(O)C=C1)NC(=O)[C@@H](NC(=O)[C@H](CCCNC(N)=[NH2+])NC(=O)[C@@H]([NH3+])CC(=O)[O-])C(C)C)C(=O)N[C@@H](CC1=CN=CN1)C(=O)N1CCC[C@H]1C(=O)N[C@@H](CC1=CC=CC=C1)C(=O)[O-]
- H2O (WATER; mnx:WATER), H2O, charge 0, SMILES [H]O[H]

The same reaction in each source database:
- MetaCyc: angiotensin-2 + H2O => angiotensin-3 + L-aspartate
- SABIO-RK: H2O + Angiotensin II = L-Aspartate + Angiotensin III

Names: aspartyl aminopeptidase
EC numbers: 3.4.11.21 (aspartyl aminopeptidase)
Source identifiers: MetaCyc RXN-21987, SABIO-RK 12820
MetaNetX MNXR131520
